1,6,8-trihydroxy-7-methoxy-2-methylanthraquinone (cpd25765) in ModelSEED biochemistry

formula C16H12O6, charge 0, mass 300.0; SMILES COc1c(O)cc2c(c1O)C(=O)c1c(ccc(C)c1O)C2=O; InChIKey HCRUWIGJIZVCAW-UHFFFAOYSA-N

MetaCyc CPD-9627

Formed in:
- 1,6,7,8-tetrahydroxy-2-methylanthraquinone => 1,6,8-trihydroxy-7-methoxy-2-methylanthraquinone (rxn28426)
Consumed in:
- 1,6,8-trihydroxy-7-methoxy-2-methylanthraquinone <=> 1,3,8-trihydroxy-2-methoxyanthraquinone (rxn28427)